MVD, mevalonate (diphospho) decarboxylase (Macaca mulatta)
==========================================================

Lipid-related gene in the LIPID MAPS Proteome Database (LMP014387). Gene ID 696865. UniProt F7D4H8.

Alternate names: diphosphomevalonate decarboxylase;
Map Location: chromosome:20
KEGG pathways: C5 isoprenoid biosynthesis, mevalonate pathway; Metabolic pathways; Terpenoid backbone biosynthesis
GO function: ATP binding (IEA); diphosphomevalonate decarboxylase activity (IEA); kinase activity (IEA)
GO process: isopentenyl diphosphate biosynthetic process, mevalonate pathway (IEA); positive regulation of cell proliferation (IEA)
GO component: cytosol (IEA)
Domains: Diphosphomevalonate decarboxylase; Diphosphomevalonate/phosphomevalonate decarboxylase; GHMP kinase N-terminal domain; GHMP kinase, C-terminal domain; Ribosomal protein S5 domain 2-type fold; Ribosomal protein S5 domain 2-type fold, subgroup